MNXR175722: deoxyribokinase

Reaction: alpha-D-ribofuranose 5-phosphate (MNXM1363910) + ADP (MNXM40333) = H(+) (MNXM1) + ATP (MNXM3) + aldehydo-D-ribose (MNXM732918)
Mass and charge balanced.
Compounds:
- alpha-D-ribofuranose 5-phosphate (MNXM1363910; chebi:18189), C5H11O8P, charge 0, SMILES O=P(O)(O)OC[C@H]1O[C@H](O)[C@H](O)[C@@H]1O
- ADP (MNXM40333; chebi:456216), C10H12N5O10P2, charge -3, SMILES NC1=NC=NC2=C1N=CN2[C@@H]1O[C@H](COP(=O)([O-])OP(=O)([O-])[O-])[C@@H](O)[C@H]1O
- H(+) (MNXM1; mnx:PROTON), H, charge 1, SMILES [H+]
- ATP (MNXM3; chebi:30616), C10H12N5O13P3, charge -4, SMILES NC1=NC=NC2=C1N=CN2[C@@H]1O[C@H](COP(=O)([O-])OP(=O)([O-])OP(=O)([O-])[O-])[C@@H](O)[C@H]1O
- aldehydo-D-ribose (MNXM732918; chebi:47014), C5H10O5, charge 0, SMILES O=C[C@H](O)[C@H](O)[C@H](O)CO
EC numbers: 2.7.1.15 (ribokinase)

The same reaction in each source database:
- ModelSEED rxn20780 (deoxyribokinase; ATP:D-ribose 5-phosphotransferase; D-ribokinase; RIBOKIN-RXN.c; Ribokinase; ribokinase (phosphorylating)): ATP + RIBOSE = ADP + H+ + ribose-5-phosphate
- ModelSEED rxn28142 (RIBOKIN-RXN.d; ATP:D-ribose 5-phosphotransferase; D-ribokinase; Ribokinase; deoxyribokinase; ribokinase (phosphorylating)): ATP + RIBOSE = ADP + H+ + ribose-5-phosphate
- ModelSEED rxn28143 (Ribokinase; ATP:D-ribose 5-phosphotransferase; D-ribokinase; RIBOKIN-RXN.m; deoxyribokinase; ribokinase (phosphorylating)): ATP + RIBOSE = ADP + H+ + ribose-5-phosphate
- ModelSEED rxn38285 (RIBOKIN-RXN.e; ATP:D-ribose 5-phosphotransferase; D-ribokinase; Ribokinase; deoxyribokinase; ribokinase (phosphorylating)): ATP + RIBOSE = ADP + H+ + ribose-5-phosphate
